MNXR157639: Galactolipid galactosyltransferase(20:5(5Z,8Z,11Z,14Z,17Z)/16:0)

Reaction: 1,2-Diacyl-sn-glycerol(20:5(5Z,8Z,11Z,14Z,17Z)/16:0) + Digalactosyl-diacylglycerol(20:5(5Z,8Z,11Z,14Z,17Z)/16:0) = 2 1,2-Diacyl-3-O-galactosyl-sn-glycerol(20:5(5Z,8Z,11Z,14Z,17Z)/16:0)
Not balanced or not checked.

The same reaction in each source database:
- BiGG GGGT_EPA_PALM_7_h (Galactolipid galactosyltransferase(20:5(5Z,8Z,11Z,14Z,17Z)/16:0)): 1,2-Diacyl-sn-glycerol(20:5(5Z,8Z,11Z,14Z,17Z)/16:0) + Digalactosyl-diacylglycerol(20:5(5Z,8Z,11Z,14Z,17Z)/16:0) = 2 1,2-Diacyl-3-O-galactosyl-sn-glycerol(20:5(5Z,8Z,11Z,14Z,17Z)/16:0)
